Pathway figure: (Opposite and overleaf) Visualizing drug action
Paper: Omics approaches to individual variation: modeling networks and the virtual patient. Hans Lehrach. Dialogues Clin Neurosci. 2016 Sep;18(3):253-265. PMC5067143, F2
Candidate Homo sapiens genes, from OCR of the figure and alias matching: EGF, PGF, EGFR, STAT1

Caption: (Opposite and overleaf) Visualizing drug action. Illustration of the effect of afatinib on receptor tyrosine signaling (eg, EGFR) and major downstream pathways, such as the MAP kinase cascade and PI3K/AKT signaling. (A) Diagram of the model network, illustrating its complexity. Colors of nodes represent fold change in concentration of model species (see scale) due to inhibition by afatinib as predicted by the in silico model. (B) Afatinib's major target is the EGF/EGFR signaling pathway. Visualization of one branch of this pathway shows the strong inhibitory effect of afatinib on downstream network components (shown in green). ABL1, Abelson murine leukemia viral oncogene homolog 1; ADAM10, A Disintegrin and metalloproteinase domain-containing protein 10; AKT, protein kinase B; EGFR, epidermal growth factor receptor; ERBB2, formerly HER2 or HER2/neu; MAP, mitogen-activated protein; PI3K, phosphoinositide 3-kinase; PLCG1, phospholipase C γ 1 SHC1, SHC (Src homology 2 domain containing) transforming protein 1; STAT, signal transducer and activator of transcription. .
